Class: enzyme

Ligands:
- A-366 (inhibitor, inhibition; pIC50 8.5; human; PMID 24900801)
- BIX-01294 (inhibitor, inhibition; pIC50 5.8; human; PMID 17289593)
- BRD9539 (inhibitor, inhibition; pIC50 5.2; human; PMID 22536950)
- CM-272 (inhibitor, inhibition; pIC50 8.1; human; PMID 28548080)
- MS8709 (inhibitor, inhibition; human; PMID 38464025)
- UNC0321 (inhibitor, inhibition; pKi 10.2; human; PMID 20614940)
- UNC0638 (inhibitor, inhibition; pIC50 7.8; human; PMID 21743462)
- UNC0638 (inhibitor, inhibition; pKi 8.5; human; PMID 21743462)
- UNC0642 (inhibitor, inhibition; pIC50 8.6; human; PMID 24102134)

Target: euchromatic histone lysine methyltransferase 2
Family: Histone methyltransferases (HMTs)
Genes: human EHMT2; mouse Ehmt2; rat Ehmt2